rno-miR-429
Rattus norvegicus, miRTarBase

Content: experimentally tested microRNA to target interactions; genes are those of the organism named

Repressed targets with strong evidence (2):
- Zeb1 (zinc finger E-box binding homeobox 1): In situ hybridization, qRT-PCR, Western blot; Other, In situ hybridization, qRT-PCR, Western blot; PMID 22012804, 19167416
- Zeb2 (zinc finger E-box binding homeobox 2): In situ hybridization, qRT-PCR, Western blot; Other, In situ hybridization, qRT-PCR, Western blot; PMID 22012804, 19167416
